# OTX1 (orthodenticle homeobox 1)

Organism: Homo sapiens
Source: OmniPath curated transcription factor targets

Targets, with the resources that list them (1):
- BEST1 (bestrophin 1): CollecTRI, DoRothEA, SIGNOR, TRRUST; PMID 18849347
